Dmac2 (MGI:MGI:1913599)
Organism: Mus musculus
Type: Gene Ontology causal activity model

Other statements:
- Dmac2 (located in mitochondrion) [PMID 18614015]